L-Rha-beta-(1,6)-Glc-beta-(1,6)-Glc-alpha-(1,4)-GlcA-beta-(1,2)-NAc-D-Man-alpha-(1,3)-D-Glc-beta-(1,4)-Glc-alpha-1-diphosphoundecaprenol (cpd23581) in ModelSEED biochemistry

formula C99H159O43P2, charge -3, mass 2100.0; SMILES C/C=C(/C)CC/C=C(/C)CC/C=C(/C)CC/C=C(/C)CC/C=C(/C)CC/C=C(/C)CC/C=C(/C)CC/C=C(/C)CC/C=C(\C)CC/C=C(\C)CC/C=C(\C)COP(=O)([O-])OP(=O)([O-])O[C@H]1O[C@H](CO)[C@@H](O[C@@H]2O[C@H](CO)[C@@H](O)[C@H](O[C@H]3O[C@H](COC(C)=O)[C@@H](O)[C@H](O)[C@@H]3O[C@@H]3O[C@H](C(=O)[O-])[C@@H](O[C@H]4O[C@H](CO[C@@H]5O[C@H](CO[C@@H]6O[C@@H](C)[C@H](O)[C@@H](O)[C@H]6O)[C@@H](O)[C@H](O)[C@H]5O)[C@@H](O)[C@H](O)[C@H]4O)[C@H](O)[C@H]3O)[C@H]2O)[C@H](O)[C@H]1O; InChIKey NLXOUANNXGTQKI-QXPRXVCNSA-K

Synonyms: L-Rha-beta-(1,6)-Glc-beta-(1,6)-Glc-alpha-(1,4)-GlcA-beta-(1,2)-6-O-Ac-D-Man-alpha-(1,3)-D-Glc-beta-(1,4)-Glc-alpha-1-diphosphoundecaprenol; beta-L-Rha-(1->6)-beta--DGlc-(1->6)-alpha-D-Glc-(1->4)-beta-D-GlcA-(1->2)-6-O-Ac-alpha-D-Man-(1->3)-beta-D-Glc-(1->4)-alpha-D-Glc-PP-Und; beta-L-rhamnosyl-(1,6)-beta-D-glucosyl-(1,6)-alpha-D-glucosyl-(1,2)-beta-D-glucuronate-(1,2)-6-O-acetyl-alpha-D-mannosyl-(1,3)-beta-D-glucosyl-(1,4)-alpha-D-glucosyl-diphosphoundecaprenol; beta-L-rhamnosyl-(1,6)-beta-D-glucosyl-(1,6)-alpha-D-glucosyl-(1,2)-beta-D-glucuronate-(1,2)-N-acetyl-alpha-D-mannosyl-(1,3)-beta-D-glucosyl-(1,4)-alpha-D-glucosyl-diphosphoundecaprenol; monoacetylated form of acetan monomer

MetaCyc CPD-12787

Formed in:
- Acetyl-CoA + L-Rha-beta-(1,6)-Glc-beta-(1,6)-Glc-alpha-(1,4)-GlcA-beta-(1,2)-D-Man-alpha-(1,3)-D-Glc-beta-(1,4)-Glc-alpha-1-diphosphoundecaprenol <=> CoA + L-Rha-beta-(1,6)-Glc-beta-(1,6)-Glc-alpha-(1,4)-GlcA-beta-(1,2)-NAc-D-Man-alpha-(1,3)-D-Glc-beta-(1,4)-Glc-alpha-1-diphosphoundecaprenol (rxn22159)
Consumed in:
- Acetyl-CoA + L-Rha-beta-(1,6)-Glc-beta-(1,6)-Glc-alpha-(1,4)-GlcA-beta-(1,2)-NAc-D-Man-alpha-(1,3)-D-Glc-beta-(1,4)-Glc-alpha-1-diphosphoundecaprenol <=> CoA + L-Rha-beta-(1,6)-Glc-beta-(1,6)-Glc-alpha-(1,4)-GlcA-beta-(1,2)-NAc-D-Man-alpha-(1,3)-D-Glc-beta-(1,4)-Nac-Glc-alpha-1-diphosphoundecaprenol (rxn22160)